BRL 44408
Oryctolagus cuniculus, Comparative Toxicogenomics Database, MeSH C072125

Interactions in context:
- BRL 44408 binds to and results in decreased activity of ADRA2A protein (PMID 8397342)
